Pathway figure: Mechanism of lncRNA MBNL1-AS1 involved in the biological activity of NSCLC CSCs via regulation of TGFBR2
Paper: microRNA-301b-3p downregulation underlies a novel inhibitory role of long non-coding RNA MBNL1-AS1 in non-small cell lung cancer. Peng Li, et al. Stem Cell Res Ther. 2019;10:144. PMC6528355, F9
Text mining of the figure suggests these Mus musculus genes: Smad2, Smad3, Ps, Tgfbr2

Caption: Potential mechanism of lncRNA MBNL1-AS1 involved in the biological activity of NSCLC CSCs via regulation of TGFBR2. In NSCLC CSCs, lncRNA MBNL1-AS1 sponged to miR-301b-3p that negatively regulated TGFBR2, and downregulation of lncRNA MBNL1-AS1 weakened the adsorption capacity, increased miR-301b-3p expression, and reduced TGFBR2 level, thus promoting the proliferation, migration, invasion, drug resistance, and sphere formation yet suppressing the activation of TGF-β pathway. By contrast, lncRNA MBNL1-AS1 overexpression strengthened the adsorption capacity of miR-301b-3p, accompanied by elevated TGFBR2 expression, hence resulting in a decline of the proliferation, migration, invasion, drug resistance, and sphere formation yet an increase in activation of TGF-β pathway
